A KEGG ortholog group

Functional classification
- KEGG Orthology (KO) > Brite Hierarchies > Protein families: signaling and cellular processes > Domain-containing proteins not elsewhere classified
- Domain-containing proteins not elsewhere classified > Other domain-containing proteins > Others

This ortholog is GSH-induced LITAF domain protein.
KEGG ortholog K29044
Symbol: GILP

Genes in model organisms
- Arabidopsis thaliana (thale cress): GILP
- Oryza sativa japonica (Japanese rice): 4329476

Cross-references
- TC: 9.B.230.1

References
- He S et al. The LSD1-interacting protein GILP is a LITAF domain protein that negatively regulates hypersensitive cell death in Arabidopsis. PLoS One 6:e18750 (2011) PMID:21526181
- Cabreira-Cagliari C et al. GILP family: a stress-responsive group of plant proteins containing a LITAF motif. Funct Integr Genomics 18:55-66 (2018) PMID:28986655
